tribromodiphenyl ether 28
Rattus norvegicus, Comparative Toxicogenomics Database, MeSH C533760

Interactions in context:
- tribromodiphenyl ether 28 binds to and results in decreased activity of AHR protein (PMID 16601080)
- tribromodiphenyl ether 28 binds to and results in decreased activity of THRA protein (PMID 24076165)
- tribromodiphenyl ether 28 metabolite binds to and results in increased activity of THRA protein (PMID 24076165)

Effects on cell and tissue processes:
- tribromodiphenyl ether 28 metabolite affects positive regulation of thyroid hormone mediated signaling pathway, in Pituitary Gland, Cell Line (PMID 24076165)
- [[tribromodiphenyl ether 28 co-treated with 2,2',4,4'-tetrabromodiphenyl ether co-treated with 2,2',4,4',5-brominated diphenyl ether co-treated with pentabrominated diphenyl ether 100 co-treated with hexabrominated diphenyl ether 153 co-treated with hexabromodiphenyl ether 154 co-treated with decabromobiphenyl ether] affects regulation of thyroid hormone generation] which results in decreased abundance of Thyroxine, in Placenta (PMID 39626304)
- [[tribromodiphenyl ether 28 co-treated with 2,2',4,4'-tetrabromodiphenyl ether co-treated with 2,2',4,4',5-brominated diphenyl ether co-treated with pentabrominated diphenyl ether 100 co-treated with hexabrominated diphenyl ether 153 co-treated with hexabromodiphenyl ether 154 co-treated with decabromobiphenyl ether] affects regulation of thyroid hormone generation] which results in decreased abundance of Triiodothyronine, in Placenta (PMID 39626304)
